A KEGG ortholog group

Reactions catalysed
- 2-Polyprenyl-6-methoxyphenol + Oxygen <=> 2-Methoxy-6-all-trans-polyprenyl-1,4-benzoquinol + H2O (R12658)
- 2-Polyprenyl-6-methoxyphenol + Oxygen <=> 2-Polyprenyl-6-methoxy-1,4-benzoquinone + H2O (R08773)
- 2-Octaprenyl-6-methoxyphenol + Oxygen + NADPH <=> 2-Octaprenyl-6-methoxy-1,4-benzoquinone + NADP+ + H2O (R04989)

Pathways
- Ubiquinone and other terpenoid-quinone biosynthesis (map00130)
- Metabolic pathways (map01100)
- Biosynthesis of secondary metabolites (map01110)
- Biosynthesis of cofactors (map01240)

Modules
- Ubiquinone biosynthesis, prokaryotes, chorismate (+ polyprenyl-PP) => ubiquinol (M00117)

Name of this ortholog: 2-octaprenyl-6-methoxyphenol hydroxylase
KEGG ortholog K03185
Symbol: ubiH
EC: 1.14.13.-

Genes in model organisms
- Escherichia coli K-12 MG1655: ubiH
- Pseudomonas aeruginosa PAO1: ubiH
- Synechocystis sp. PCC 6803: ubiH

Cross-references
- COG: COG0654
- GO: 0008681

References
- Young IG et al. Pathway for ubiquinone biosynthesis in Escherichia coli K-12: gene-enzyme relationships and intermediates. J Bacteriol 114:42-52 (1973) PMID:4572721
- Nakahigashi K et al. Isolation and characterization of a light-sensitive mutant of Escherichia coli K-12 with a mutation in a gene that is required for the biosynthesis of ubiquinone. J Bacteriol 174:7352-9 (1992) PMID:1339425
- Hajj Chehade M et al. A Soluble Metabolon Synthesizes the Isoprenoid Lipid Ubiquinone. Cell Chem Biol 26:482-492.e7 (2019) doi:10.1016/j.chembiol.2018.12.001
